Regulation of HSF1-mediated heat shock response

Organism: Homo sapiens
Source: Reactome R-HSA-3371453; GO: regulation of cellular response to heat (GO:1900034)

The ability of HSF1 to respond to cellular stresses is under negative regulation by chaperones, modulation of nucleocytoplasmic shuttling, post-translational modifications and transition from monomeric to trimeric state.
References, PMID: 7623826

Part of: Cellular response to heat stress

Steps, following the curated links (steps without a link are placed after those that make their inputs):

Step 1. NPC transports Hikeshi:HSP70s:ATP from cytosol to nucleoplasm
Equation: Hikeshi:HSP70s:ATP [cytosol] → Hikeshi:HSP70s:ATP [nucleoplasm]
Catalyst: Nuclear Pore Complex (NPC) [nuclear envelope], structural constituent of nuclear pore
Protein Hikeshi (C11orf73) is a nuclear import carrier protein for heat-shock 70 proteins (HSP70s) in response to heat-shock stress. C11orf73-bound HSP70s bind to the nuclear pore complex (NPC) which transports the complex from the cytosol to the nucleoplasm where HSP70s can counteract heat shock-induced damage (Kose et al. 2012). NPC does not transport ADP-bound HSP70s.
Where:
  Hikeshi:HSP70s:ATP = complex of HSP70s:ATP, Hikeshi
  HSP70s:ATP = any of HSPA1A:ATP, HSPA1B:ATP, HSPA12A:ATP, HSPA12B:ATP, HSPA13:ATP, HSPA14:ATP, HSPA1L:ATP, HSPA2:ATP, HSPA4:ATP, HSPA4L:ATP, HSPA5:ATP, HSPA6:ATP, HSPA7:ATP, HSPA8:ATP, HSPA9:ATP
  HSPA1A:ATP = complex of HSPA1A, ATP
  HSPA1B:ATP = complex of HSPA1B, ATP
  HSPA12A:ATP = complex of HSPA12A, ATP
  HSPA12B:ATP = complex of HSPA12B, ATP
  HSPA13:ATP = complex of HSPA13, ATP
  HSPA14:ATP = complex of ATP, HSPA14
  HSPA1L:ATP = complex of HSPA1L, ATP
  HSPA2:ATP = complex of HSPA2, ATP
  HSPA4:ATP = complex of HSPA4, ATP
  HSPA4L:ATP = complex of HSPA4L, ATP
  HSPA5:ATP = complex of HSPA5, ATP
  HSPA6:ATP = complex of HSPA6, ATP
  HSPA7:ATP = complex of HSPA7, ATP
  HSPA8:ATP = complex of ATP, HSPA8(2-646)
  HSPA9:ATP = complex of HSPA9, ATP
  Nuclear Pore Complex (NPC) = complex of 16 NUP210, 32 Nup107-160 complex, 32 Nup62 Complex, 32 Nup93 complex, 16 Tpr, 16 POM121, 32 Nup50, 8 Nup153, 8 AAAS(1-546), 8 Nup214, 48 RAE1, 8 NUP98, 16 Nup188, 8 RANBP2, 16 NUPL2 (NUP42), 32 NDC1, 32 Nup88, 16 SEH1L-2
  Nup107-160 complex = complex of Nup107, SEC13, NUP98-5, Nup37, Nup133, SEH1L-1, Nup85, Nup160, Nup43
  Nup62 Complex = complex of Nup62, Nup54, NUP58
  NUP58 = any of NUP58-1, NUP58-2
  Nup93 complex = complex of Nup93, NUP35, Nup205, Nup155
  POM121 = any of POM121, POM121C
  NUP98 = any of NUP98-4, NUP98-3
References, PMID: 22541429

Step 2. HSP40s activate intrinsic ATPase activity of HSP70s in the nucleoplasm
Equation: Hikeshi:HSP70s:ATP + H2O → Hikeshi + HSP70s:ADP + Pi
Location: nucleoplasm
Catalyst: DNAJB1,B6,C2,C7, ATPase activator activity
Protein Hikeshi (C11orf73) is a nuclear import carrier protein for heat-shock 70 proteins (HSP70s) in response to heat-shock stress. It is only able to bind HSP70s when they are bound to ATP. DnaJ homolog subfamily members (aka heat-shock 40 proteins, HSP40s) also translocate to the nucleus under heat-shock stress (Hattori et al. 1992) and can act as stimulators of intrinsic ATPase activity of HSP70s. The result is that Hikeshi dissociates from HSP70:ADP.
Where:
  HSP70s:ADP = any of HSPA1A:ADP, HSPA1B:ADP, HSPA12A:ADP, HSPA12B:ADP, HSPA13:ADP, HSPA14:ADP, HSPA1L:ADP, HSPA2:ADP, HSPA4:ADP, HSPA4L:ADP, HSPA5:ADP, HSPA6:ADP, HSPA7:ADP, HSPA8:ADP, HSPA9:ADP
  HSPA1A:ADP = complex of ADP, HSPA1A
  HSPA1B:ADP = complex of ADP, HSPA1B
  HSPA12A:ADP = complex of ADP, HSPA12A
  HSPA12B:ADP = complex of ADP, HSPA12B
  HSPA13:ADP = complex of ADP, HSPA13
  HSPA14:ADP = complex of ADP, HSPA14
  HSPA1L:ADP = complex of ADP, HSPA1L
  HSPA2:ADP = complex of ADP, HSPA2
  HSPA4:ADP = complex of ADP, HSPA4
  HSPA4L:ADP = complex of ADP, HSPA4L
  HSPA5:ADP = complex of ADP, HSPA5
  HSPA6:ADP = complex of ADP, HSPA6
  HSPA7:ADP = complex of ADP, HSPA7
  HSPA8:ADP = complex of ADP, HSPA8(2-646)
  HSPA9:ADP = complex of ADP, HSPA9
  DNAJB1,B6,C2,C7 = any of DNAJB1, DNAJB6, DNAJC2, DNAJC7
References, PMID: 1586970

Step 3. HSP110s exchange ATP for ADP on HSP70s:ADP
Equation: HSP70s:ADP + ATP → ADP + HSP70s:ATP
Location: cytosol
Catalyst: HSP70 NEFs, adenyl-nucleotide exchange factor activity
Inhibitors (-): HIP tetramer
The substrate binding ability of heat-shock 70kDa proteins (HSP70s) is dependant on their bound state to either ATP or ADP. Release of a protein substrate is induced when HSP70s are bound to ATP and conversely, proteins substrates bind when HSP70s are bound to ADP. Intrinsic ATPase of HSP70s slowly hydrolyses ATP to ADP. This process can be speeded up by cochaperones such as HSP40s which stimulate ATPase activity. Nucleotide exchange factors (NEFs) regulate the lifespan of the HSP70:ADP:substrate complex by exchanging ADP for ATP, thus inducing the release of the substrate. Eukaryote NEFs include heat-shock protein 105kDa (HSPH1 aka HSP110) (Schuermann et al. 2008) and the BAG family molecular chaperone regulator (BAG) family (BAG1-5). BAGs inhibit the chaperone activity of HSP70s by promoting substrate release (Takayama et al. 1997, Takayama et al. 1999). HSC70-interacting protein (ST13 aka HIP) is a 48kDa tetrameric protein able to bind the ATPase domain of HSP70s and thought to stabilise the ADP state of HSP70s (Hohfeld et al. 1995, Prapapanich et al. 1996).
Where:
  HSP70 NEFs = any of HSPH1, BAG1-5
  BAG1-5 = any of BAG1, BAG2, BAG3, BAG4, BAG5
  HIP tetramer = complex of 4 ST13
References, PMID: 7585962, 9873016, 18550409, 8721986, 9305631
Leads to: step 4

Step 4. HSP40s activate intrinsic ATPase activity of HSP70s in the cytosol
Equation: HSP70s:ATP + H2O → HSP70s:ADP + Pi
Location: cytosol
Catalyst: DNAJB1,B6,C2,C7, ATPase activator activity
Heat-shock 70kDa proteins (HSP70s) are a family of conserved, ubiquitously expressed heat-shock proteins which play important roles in protein folding and in protecting cells from stress. They possess three functional domains; an N-terminal ATPase domain, a substrate binding domain and a C-terminal domain. HSP70s are bound to either ATP or ADP. In the ATP-bound state, HSP70s do not interact with a substrate peptide as the C-terminal domain (which acts as a lid) is "open", allowing peptides to bind to the substrate binding domain but then be released very rapidily. However, a substrate peptide in the binding domain can stimulate the intrinsic ATPase activity of HSP70s, hydrolysing ATP to ADP. With ADP bound, the C-terminal domain of HSP70s closes around the peptide, effectively trapping the peptide.
Intrinsic ATPase activity proceeds relatively slowly but can be dramatically increased by binding of J-domain chaperones such as HSP40s. These are eukaryotic orthologues of the DnaJ cochaperones found in prokaryotes. The human HSP40s that are able to modulate intrinsic ATPase activity of HSP70s are DNAJB1, B6, C2 and C7 (Raabe & Manley 1991, Melville et al. 1999, Hanai & Mashima 2003, Izawa et al. 2000, Hundley et al. 2005, Brychzy et al. 2003). They are also able to co-localise to the nucleus with HSP70s upon heat-shock (Hattori et al. 1992).
References, PMID: 1754405, 12853476, 15802566, 9920933, 12974469, 10954706, 1586970

Step 5. Hikeshi binds HSP70s:ATP
Equation: HSP70s:ATP + Hikeshi → Hikeshi:HSP70s:ATP
Location: cytosol
Protein Hikeshi (C11orf73) is a nuclear import carrier protein for heat-shock 70 proteins (HSP70s) in response to heat-shock stress. C11orf73 binds HSP70s in the cytosol, ready for nuclear import (Kose et al. 2012).
References, PMID: 22541429

Step 6. DBC1 is phosphorylated by ATM/ART
Equation: ATP + DBC1 (CCAR2) → ADP + p-T454-DBC1 (CCAR2)
Location: nucleoplasm
Catalyst: ATM/ATR kinase, protein serine/threonine kinase activity (EC 2.7.11.-)
The stress-induced DBC1-SIRT1 interaction required the ATM/ATR-dependent phosphorylation of DBC1 at Thr454 (Yuan J et al. 2012; Zannini L et al. 2012).
Where:
  p-T454-DBC1 (CCAR2): with O-phospho-L-threonine at 454
  ATM/ATR kinase = any of ATM, ATR
References, PMID: 22735644, 22465953
Leads to: step 9

Step 7. SIRT1 binds to HSF1
Equation: SIRT1 + HSP70:DNAJB1:Ac-K80-HSF1 trimer:target gene → SIRT1:HSP70:DNAJB1:Ac-K80-HSF1:target gene
Location: nucleoplasm
Activators (+): RPS19BP1
Inhibitors (-): p-T454-DBC1 (CCAR2)
Surtuin 1 (SIRT1) has been shown to bind HSF1 and to function as a regulator of HSF1 DNA binding activity by controling the acetylation status of HSF1 (Westerheide SD et al 2009). SIRT1 mediates NAD(+)-dependent protein deacetylation.
Where:
  HSP70:DNAJB1:Ac-K80-HSF1 trimer:target gene = complex of HSP70:DNAJB1, HSF1 target gene, Ac-K80-HSF1 trimer
  HSP70:DNAJB1 = complex of DNAJB1 dimer, HSPA (HSP70) proteins
  DNAJB1 dimer = complex of 2 DNAJB1
  HSPA (HSP70) proteins = any of HSPA1A, HSPA8(2-646), HSPA1B, HSPA2, HSPA1L
  HSF1 target gene = any of COL4A6 gene, CRYBA4 gene, DEDD2 gene, DNAJB1 gene, DNAJB6 gene, FKBP4 gene, GML gene, HSBP1 gene (HSPB1), HSBP2 gene, HSBP2 gene (HSPB2), HSPA1 gene, HSPA6 gene, HSPH1 gene, MRPL18 gene, RLN1 gene, SERPINH1 gene, TNFRSF21 gene, UBB gene, HSPA1L gene
  HSPA1 gene = any of HSPA1A gene, HSPA1B gene, HSPA1B gene (HSPA1A)
  HSPA1L gene = any of HSPA1L gene
  Ac-K80-HSF1 trimer = complex of 3 Ac-K80-hC36,103-HSF1
  Ac-K80-hC36,103-HSF1: with L-cystine (cross-link) at 103, L-cystine (cross-link) at 36, N6-acetyl-L-lysine at 80
  SIRT1:HSP70:DNAJB1:Ac-K80-HSF1:target gene = complex of HSP70:DNAJB1:Ac-K80-HSF1 trimer:target gene, SIRT1
References, PMID: 19229036, 23349863
Leads to: step 8

Step 8. SIRT1 deacetylates HSF1
Equation: NAD + SIRT1:HSP70:DNAJB1:Ac-K80-HSF1:target gene + H2O → HSP70:DNAJB1:HSF1 trimer:target gene + NAM + 2'-O-acetyl-ADP-ribose + SIRT1
Location: nucleoplasm
Catalyst: SIRT1:HSP70:DNAJB1:Ac-K80-HSF1:target gene, NAD-dependent protein lysine deacetylase activity (active unit: SIRT1) (EC 2.3.1.286)
Sirtuin 1 (SIRT1) functions as a NAD(+)-dependent deacetylase, which regulates the heat shock response through deacetylation of HSF1 at Lys80. The acetylation at Lys80, which is located within DNA binding domain of HSF1 disrupts HSF1 DNA-binding ability. SIRT1-mediated stress-inducible regulation of HSF1 results in prolonged HSF1 binding to the heat shock promoter of hsp70 gene. The mechanism of the enzymatic reaction which couples NAD(+) hydrolysis with lysine deacetylation in the presence of acetylated peptide is described by several groups (Landry J et al. 2000; Sauve AA et al. 2001)
Where:
  HSP70:DNAJB1:HSF1 trimer:target gene = complex of HSP70:DNAJB1, HSF1 trimer:target gene
  HSF1 trimer:target gene = complex of HSF1 trimer, HSF1 target gene
  HSF1 trimer = complex of 3 hC36,103-HSF1
  hC36,103-HSF1: with L-cystine (cross-link) at 103, L-cystine (cross-link) at 36
  NAM = nicotinamide
  2'-O-acetyl-ADP-ribose = 2''-O-acetyl-ADP-D-ribose(2-)
References, PMID: 11747420, 11095969, 19229036, 23349863, 19914676

Step 9. DBC1 binds SIRT1
Equation: SIRT1 + p-T454-DBC1 (CCAR2) → p-T454-DBC1:SIRT1
Location: nucleoplasm
SIRT1 is a (NAD+)-dependent deacetylase that was reported to regulate a number of target proteins, including histones, p53, HSF1, and NF-kappaB (Vaziri H et al. 2001; Yeung F et al. 2004; Westerheide SD et al. 2009). The substrate binding to SIRT1 can be interrupted by DBC1 (deleted in breast cancer 1), which was found to associate with the catalytic core domain of SIRT1 (Zhao W et al. 2008; Kim JE et al. 2008). DBC1 inhibited NAD-dependent deacetylase activity of SIRT1 in response to DNA damage or oxidative stress in human and mouse cells (Zhao W et al. 2008; Kim JE et al. 2008; Yuan J et al. 2012).
The stress-induced DBC1-SIRT1 interaction required the ATM/ATR-dependent phosphorylation of DBC1 at Thr454 (Yuan J et al. 2012; Zannini L et al. 2012). Furthermore. the DBC1:SIRT1 complex is a dynamic formation, which was shown to be regulated by manipulating the SIRT1 phosphorylation status via cAMP/PKA and AMP-activated protein kinase (AMPK) activity (Nin V et al 2012). PKA has been also implicated in the regulation of HSF1-mediated responses, however not all inducing stimulies led to PKA-HSF1 association (Murshid A et al. 2010).
Where:
  p-T454-DBC1:SIRT1 = complex of SIRT1, p-T454-DBC1 (CCAR2)
References, PMID: 21085490, 18235502, 11672523, 22735644, 15152190, 18235501, 23349863, 19229036, 22465953

Step 10. Constitutive phosphorylation by GSK3
Equation: HSF1 + ATP → ADP + p-S303-HSF1
Location: cytosol
Catalyst: GSK3B, protein serine/threonine kinase activity (EC 2.7.11.-)
Constitutive phosphorylation at Ser303 within the regulatory domain of HSF1 was shown to inhibit its transcriptional activity under normal temperatures. Substitution of Ser303 with alanine derepresses the transactivation domain such that the S303A mutant showed increased transcriptional activity in human and mouse cells (Knauf U et al. 1996; Kline MP & Morimoto RI 1997). Phosphorylation of HSF1 at Ser303 was mediated by glycogen synthase kinase 3 (GSK3) activity in human acute monocytic leukemia THP1 cells and mouse embryonic fibroblast NIH 3T3 cells (Chu B et al. 1996, 1998). However, the other group showed that GSK3 inhibits HSF1 activity in HeLa cells through a mechanism that is independent of Ser303 phosphorylation, thus suggesting that Ser303 may be phosphorylated by multiple MAPKs (Batista?Nascimento L et al. 2011). The phosphorylation at Ser303 in turn promoted HSF1 association with YWHAE (14-3-3 epsilon), which may be involved in the attenuation of HSF1 activity during recovery leading to accelerated cytoplasmic localization of HSF1 (Wang X et al. 2003, 2004).In addition, stress stimulated human K562 erythroleukemia cells showed enhanced level of sumoylation in the HSF1 regulatory domain at Lys298, which was positively regulated by Ser303 phosphorylation (Hietakangas V et al. 2003).
Where:
  p-S303-HSF1: with O-phospho-L-serine at 303
References, PMID: 12917326, 8946918, 21253609, 8940068, 9121459, 9660838, 12665592, 15364926
Leads to: step 12

Step 11. Constitutive phosphorylation by pERK1/2
Equation: HSF1 + ATP → p-S307-HSF1 + ADP
Location: cytosol
Catalyst: p-ERK dimer, protein serine/threonine kinase activity (EC 2.7.11.-)
Constitutive phosphorylation at Ser307 was shown to inhibit HSF1 transcriptional activity under normal temperatures. Substitution of Ser307 with alanine derepresses the transactivation domain such that the S307A mutant showed increased transcriptional activity in human and mouse cells (Knauf U et al. 1996; Kline MP & Morimoto RI 1997).
HSF1-ERK association was shown to promote ERK activity in human HeLa, acute monocytic leukemia THP1 and metastatic cutaneous SCC7 cells resulting in phosphorylation of HSF1 on Ser307 (Chu B et al. 1996; Wang X et al. 2004). This phosphorylation in turn promoted HSF1 association with YWHAE (14-3-3 epsilon), which may be involved in the attenuation of HSF1 activity during recovery and leads to accelerated cytoplasmic localization of HSF1 (Wang X et al. 2003, 2004).
Where:
  p-S307-HSF1: with O-phospho-L-serine at 307
  p-ERK dimer = any of phospho-ERK-1 dimer, p-T185,Y187 MAPK1 dimer
  phospho-ERK-1 dimer = complex of 2 p-T202,Y204-MAPK3
  p-T202,Y204-MAPK3: with O-phospho-L-threonine at 202, O4'-phospho-L-tyrosine at 204
  p-T185,Y187 MAPK1 dimer = complex of 2 p-T185,Y187-MAPK1
  p-T185,Y187-MAPK1: with O-phospho-L-threonine at 185, O4'-phospho-L-tyrosine at 187
References, PMID: 12917326, 8946918, 8940068, 9121459, 15364926
Leads to: step 12

Step 12. p-S303,307-HSF1 binds YWHAE (14-3-3)
Equation: YWHAE dimer + p-S303,307-HSF1 → p-S303,307-HSF1:YWHAE
Location: cytosol
YWHAE (14-3-3epsilon) was found to bind directly to HSF1 and that binding required serine phosphorylation at Ser303 and Ser307 and, moreover, the strongest binding was detected when both residues were phosphorylated.
Where:
  YWHAE dimer = complex of 2 YWHAE
  p-S303,307-HSF1: with O-phospho-L-serine at 307, O-phospho-L-serine at 303
  p-S303,307-HSF1:YWHAE = complex of YWHAE dimer, p-S303,307-HSF1
References, PMID: 12917326, 15364926

Step 13. MAPKAPK2 phosphorylates HSF1
Equation: HSF1 + ATP → ADP + p-S121-HSF1
Location: cytosol
Catalyst: MAPKAPK2, protein serine/threonine kinase activity (EC 2.7.11.-)
Phosphorylation on Ser-121 inhibits transactivation and promotes HSP90 binding
Where:
  p-S121-HSF1: with O-phospho-L-serine at 121
References, PMID: 16278218

Step 14. RPA1 binds HSF1
Equation: HSF1 trimer + RPA heterotrimer → HSF1:RPA
Location: nucleoplasm
Replication protein A (RPA) is a heterotrimeric, single-strand DNA-binding protein required for DNA metabolism, including DNA replication, repair, and recombination. The physical interaction between the wing motif of human HSF1 and RPA1 was found to provide HSF1 access to nucleosomal DNA, which is important for both basal and inducible gene expression. This access lead to preloading of RNA polymerase II and opened the chromatin structure by recruiting a histone chaperone FACT (Fujimoto M et al. 2012).
Where:
  RPA heterotrimer = complex of RPA2, RPA1, RPA3
  HSF1:RPA = complex of HSF1 trimer, RPA heterotrimer
References, PMID: 22940245
Follows, from another pathway: Trimerization of HSF1 in the nucleus (in HSF1 activation)

Members (84): AAAS, ATM, ATR, BAG1, BAG2, BAG3, BAG4, BAG5, CCAR2, COL4A6, CRYBA4, DEDD2, DNAJB1, DNAJB6, DNAJC2, DNAJC7, FKBP4, GML, GSK3B, HIKESHI, HSBP2, HSF1, HSPA12A, HSPA12B, HSPA13, HSPA14, HSPA1A, HSPA1B, HSPA1L, HSPA2, HSPA4, HSPA4L, HSPA5, HSPA6, HSPA7, HSPA8, HSPA9, HSPB1, HSPB2, HSPH1, MAPK1, MAPK3, MAPKAPK2, MRPL18, NDC1, NUP107, NUP133, NUP153, NUP155, NUP160, NUP188, NUP205, NUP210, NUP214, NUP35, NUP37, NUP42, NUP43, NUP50, NUP54, NUP58, NUP62, NUP85, NUP88, NUP93, NUP98, POM121, POM121C, RAE1, RANBP2, RLN1, RPA1, RPA2, RPA3, RPS19BP1, SEC13, SEH1L, SERPINH1, SIRT1, ST13, TNFRSF21, TPR, UBB, YWHAE